C-fixation, Pentose phosphate pathway, oxidative phase in an organism that the file does not name
Subsystem of OptFlux repository model iJK849, a genome-scale metabolic model of an organism that the file does not name. It holds 1 reaction.

1. ribose-5-phosphate isomerase
   r5p <=> ru5p  (compartment p)